Possible Homo sapiens genes, matched automatically to the figure's text: MPO, HMGB1, MYD88, TLR2, TLR4, CGAS, TLR7, TLR9, IRF3, IRF7

Caption: Schematic representation illustrating how excessive/persistent NET components contribute to local tissue injury and systemic immune dysregulation during viral infection. (A) NET release and local cytotoxicity: Upon activation through different PRRs, FC-γ receptors, cytokine and chemokine receptors, neutrophils undergo NETosis, releasing a meshwork of extracellular matrix composed of nuclear or mitochondrial DNA decorated with granular and cytosolic proteins. The externalized NETs comprise various molecules, including eDNA, MPO, NE, Cit-H3, HMGB1, and microRNAs. While NETs can entrap and limit viral dissemination, excessive NET formation can cause bystander damage to epithelial and endothelial cells via proteolytic enzymes, oxidative stress, or histone toxicity, thereby compromising tissue integrity and vascular function. (B) NETs sensing by target cells and amplification of inflammation responses: Persistent NET components act as DAMPs (Red broken arrows) that are sensed by surrounding immune and non-immune cells. eDNA activates endosomal TLR9 and cytosolic cGAS-STING pathways, leading to IRF3 activation and type I interferon production. NET-associated miRNA engages endosomal TLR7, further promoting interferon signaling. Cit-H3 and HMGB1 can signal through surface TLR2 and TLR4, initiating MyD88-dependent NF-κB activation and robust production of proinflammatory cytokines such as IL-6, IL-1β, and TNF-α. Collectively, these signaling cascades amplify inflammatory immune responses, promote endothelial dysfunction, and sustain neutrophil activation and NET release. Created in Biorender. Njinju Amin Asaba, C. (2026) https://BioRender.com/65mk5g9
Paper: Neutrophil Extracellular Traps in Viral Infections: Regulation, Immune Consequences, and Pathogenic Outcomes. Clinton Njinju Asaba, et al. Cells. 2026 Apr;15(7). PMC13072325, F2
Pathway figure: Schematic representation illustrating how excessive/persistent NET components contribute to local tissue injury and systemic immune dysregulation during viral infection
